A drug

## Properties
* Component: Linagliptin, Metformin hydrochloride

## Efficacy
* Antidiabetic

## Diseases
* Type 2 diabetes mellitus

## Metabolism
* Transporter: ABCB1

## Class
* Antidiabetic agent
* DG02044  Hypoglycemic agent
* DG03032  Combination of metformin and DPP-4 inhibitor
* Transporter substrate
* DG01665  ABCB1 substrate

Name of this drug: Linagliptin and metformin hydrochloride
KEGG drug D10264
Also called: Jentaduet (TN)

## Classification
* Anatomical Therapeutic Chemical (ATC) classification > A ALIMENTARY TRACT AND METABOLISM > A10 DRUGS USED IN DIABETES > A10B BLOOD GLUCOSE LOWERING DRUGS, EXCL. INSULINS > A10BD Combinations of oral blood glucose lowering drugs > A10BD11 Metformin and linagliptin
* USP drug classification > Blood Glucose Regulators > Antidiabetic Combinations > Linagliptin/ Metformin Hydrochloride
* Drug groups > Antidiabetic agent > DG02044  Hypoglycemic agent > DG03032  Combination of metformin and DPP-4 inhibitor
* Drug groups > Transporter substrate > DG01665  ABCB1 substrate
* Drug classes > Antidiabetic agent > DG02044  Hypoglycemic agent
* New drug approvals in Europe [br08329.html] > European public assessment reports (EPAR) authorised medicine
* Drug metabolizing enzymes and transporters [br08309.html] > Drug transporters

## Comment
* Linagliptin is a P-glycoprotein (P-gp) substrate.
* ATC code: A10BD11
* Product: D10264<US>

## Cross-references
* PubChem: 163312295
